Reaction: D-fructose (MNXM1363862) + (2R,3R,4S,5S,6R)-6-[[(2S,3R,4S,5R,6R)-3,4,5-Trihydroxy-6-[[(2S,3R,4S,5R,6R)-3,4,5-trihydroxy-6-(hydroxymethyl)oxan-2-yl]oxymethyl]oxan-2-yl]oxymethyl]oxane-2,3,4,5-tetrol (MNXM41030) = stachyose (MNXM729340) + H2O (WATER)
Mass and charge balanced.

The same reaction in each source database:
- KEGG: Stachyose + H2O <=> D-Gal alpha 1->6D-Gal alpha 1->6D-Glucose + D-Fructose
- ModelSEED: H2O + Stachyose = D-Fructose + Manninotriose

Names: stachyose fructohydrolase; Stachyose fructohydrolase; R03635; rxn767_v; beta-fructofuranosidase
EC numbers: 3.2.1.26 (beta-fructofuranosidase)
Source identifiers: KEGG R03635, ModelSEED rxn02597, ModelSEED rxn33560
MetaNetX MNXR148285
